# Bmpr1a+Bmpr2
Organism: Mus musculus

Ligands in cell-cell communication lists:
1. Bmp2 (Bone morphogenetic protein 2): listed by CellChatDB v2, LIANA mouse consensus; BMP signalling; secreted signaling; KEGG: mmu04350; PMID 26893264
2. Bmp4 (Bone morphogenetic protein 4): listed by CellChatDB v2, LIANA mouse consensus; BMP signalling; secreted signaling; KEGG: mmu04350; PMID 26893264
3. Bmp5 (Bone morphogenetic protein 5): listed by CellChatDB v2, LIANA mouse consensus; BMP signalling; secreted signaling; KEGG: mmu04350; PMID 26893264
4. Bmp6 (Bone morphogenetic protein 6): listed by CellChatDB v2, LIANA mouse consensus; BMP signalling; secreted signaling; KEGG: mmu04350; PMID 26893264
5. Bmp7 (Bone morphogenetic protein 7): listed by CellChatDB v2, LIANA mouse consensus; BMP signalling; secreted signaling; KEGG: mmu04350; PMID 26893264
6. Bmp8a (Bone morphogenetic protein 8A): listed by CellChatDB v2, LIANA mouse consensus; BMP signalling; secreted signaling; KEGG: mmu04350; PMID 26893264
7. Gdf5 (Growth/differentiation factor 5): listed by CellChatDB v2, LIANA mouse consensus; BMP signalling; secreted signaling; KEGG: mmu04350; PMID 26893264
8. Gdf6 (Growth/differentiation factor 6): listed by CellChatDB v2, LIANA mouse consensus; BMP signalling; secreted signaling; KEGG: mmu04350; PMID 26893264
9. Gdf7 (Growth/differentiation factor 7): listed by CellChatDB v2, LIANA mouse consensus; BMP signalling; secreted signaling; KEGG: mmu04350; PMID 26893264
10. Bmp8b (Bone morphogenetic protein 8B): listed by CellChatDB v2; BMP signalling; secreted signaling; KEGG: mmu04350; PMID 26893264